Interleukin-1 alpha-soluble receptor type 1 complex
Organism: Homo sapiens
Complex Portal accession: CPX-8830
Also called: IL1A-sIL1R1-IL1RAP complex; IL1A-IL1R1-IL1R3 complex; IL1A-IL1R1-IL1RAcP complex; IL1A-IL1RT1-IL1AP complex; IL1A-IL1Ralpha-IL1AP complex; IL1F1-IL1R1-IL1AP complex
Assembly: Heterotrimer

Complex formed on the binding of a pre-bound mature form of interleukin-1 alpha (IL1A) and a soluble form of its receptor, interleukin-1R1 (sIL1R1) to its coreceptor, interleukin-1 receptor accessory protein (IL1RAP). Recruitment of IL1RAP completes complex assembly and initiates activation of the NFKB signalling pathway. A member of the IL1 family of cytokines, IL1A is closely related to interleukin-1 beta (IL1B, P01584) carrying out similar biological functions by binding to their shared receptor complex. Although both IL1A and IL1B function via the same IL1R1 to drive an inflammatory response, IL1A acts as an alarmin which regulates local inflammation while IL1B acts as a master regulator of systemic inflammation. IL1A is synthesized as a precursor protein and is processed by calpain II (P17655) to produce a more active, mature form. IL1A activity is regulated by two forms of the IL1R1: a membrane-bound form (mIL1R1) and a soluble form (sIL1R1, this complex) created through proteolytic release of the ectodomain (ECD) of mIL1R1 via matrix metalloproteases. Both forms of IL1R1 are biologically active and the ECD in both forms is vital for ligand recognition and binding.

Properties: IL1A, the ligand component of this complex is a 12-stranded beta sheet structure arranged in 3 similar lobes around a central axis, with the loop between strands 4 and 5 thought to play a role in receptor binding. sIL1R1 is a soluble ECD containing three Ig-like domains (D1, D2 and D3). The three Ig-like subdomains in the extracellular region of IL1R1 wrap around the 12-stranded beta-trefoil of IL1A, forming a composite binding interface for the recruitment of IL1RAP. A linker between D2/D3 is thought to confer additional flexibility to sIL1R1 than mIL1R1, in which conformational freedom is restricted, suggesting the two forms of the IL1R1 play different roles in cytokine recruitment and signalling.

Gene Ontology: interleukin-1 receptor complex (GO:0045323); interleukin-1, type I, activating receptor activity (GO:0004909); positive regulation of canonical NF-kappaB signal transduction (GO:0043123); positive regulation of inflammatory response (GO:0050729); interleukin-1-mediated signaling pathway (GO:0070498); positive regulation of MAPK cascade (GO:0043410)

Components:
1. IL1A processed chain (Interleukin-1 alpha, UniProt P01583-PRO_0000015266), 1 copy
2. IL1R1 processed chain (Interleukin-1 receptor type 1, UniProt P14778-PRO_0000415344), 1 copy
3. IL1RAP (Interleukin-1 receptor accessory protein, UniProt Q9NPH3), 1 copy

Evidence: biological system reconstruction evidence based on paralogy evidence used in manual assertion (ECO:0005546)
References: PMID 33391283, PMID 27264686, PMID 23847621, PMID 26656658, PMID 29247991, PMID 33482337